EC 2.7.11.15: beta-adrenergic-receptor kinase (BRENDA) (part 6 of 7)

Raake, P.W.; Vinge, L.E.; Gao, E.; Boucher, M.; Rengo, G.; Chen, X.; DeGeorge, B.R.; Matkovich, S.; Houser, S.R.; Most, P.; Eckhart, A.D.; Dorn, G.W.; Koch, W.J. G protein-coupled receptor kinase 2 ablation in cardiac myocytes before or after myocardial infarction prevents heart failure (2008), Circ. Res., 103, 413-422.
Organisms: Mus musculus
Source tissue: cardiac myocyte
Variants: construction of transgenic mice expressing mutant GRK2 or deficient in active GRK2, cardiac phenotype with heart failure, overview
Names used: G protein-coupled receptor kinase 2; GRK2

Lorenz, S.; Frenzel, R.; Paschke, R.; Breitwieser, G.E.; Miedlich, S.U. Functional desensitization of the extracellular calcium-sensing receptor is regulated via distinct mechanisms: role of G protein-coupled receptor kinases, protein kinase C and beta-arrestins (2007), Endocrinology, 148, 2398-2404.
Organisms: Homo sapiens
Protein: GRK3 (P35626)
Natural substrates and products: ATP + calcium-sensing receptor -> ADP + calcium-sensing receptor phosphate (homologous desensitization of G protein-coupled receptors is generally mediated by GRKs through phosphorylation-dependent and independent mechanisms, GRK2 can phosphorylate calcium-sensing receptor and, along with beta-arrestins, can attenuate calcium-sensing receptor-mediated signaling, mechanism, overview)
Substrates and products: ATP + calcium-sensing receptor -> ADP + calcium-sensing receptor phosphate (GRK2)
Cofactors: ATP
Metals and ions: Mg2+
Variants: D110A (the Galphaq binding site mutant of GRK 2 inhibits the inositol phosphate signal significantly less than wild-type GRK2, the mutant GRK 2 D110A still inhibitS inositol phosphate formation by 22.35); D110A/K220R (the mutant inhibits the inositol phosphate signal significantly less than wild-type GRK2, but does not differ significantly from wild-type GRK2 in its ability to inhibit calcium-sensing receptor signaling); K220R (a catalytic site mutant of GRK2, the mutant does not differ significantly from wild-type GRK2 in its ability to inhibit calcium-sensing receptor signaling)
Cloning: expression of wild-type and mutant GRK2
Names used: GRK2

Vinge, L.E.; von Lueder, T.G.; Aasum, E.; Qvigstad, E.; Gravning, J.A.; How, O.J.; Edvardsen, T.; Bj?rnerheim, R.; Ahmed, M.S.; Mikkelsen, B.W.; Oie, E.; Attramadal, T.; Skomedal, T.; Smiseth, O.A.; Koch, W.J.; Larsen, T.S.; Attramadal, H. Cardiac-restricted expression of the carboxyl-terminal fragment of GRK3 Uncovers Distinct Functions of GRK3 in regulation of cardiac contractility and growth: GRK3 controls cardiac alpha1-adrenergic receptor responsiveness (2008), J. Biol. Chem., 283, 10601-10610.
Organisms: Mus musculus
Protein: C56BL/6-CBA hybrid mice; GRK2; C56BL/6-CBA hybrid mice
Natural substrates and products: GRK2 in cardiac myocytes catalyzes phosphorylation and desensitization of different G protein-coupled receptors through specificity controlled by their carboxyl-terminal pleckstrin homology domain, overview; GRK3 in cardiac myocytes catalyzes phosphorylation and desensitization of different G protein-coupled receptors through specificity controlled by its carboxyl-terminal pleckstrin homology domain. GRK3 controls cardiac alpha1-adrenergic receptor responsiveness, distinct functions of GRK3 in regulation of cardiac contractility and growth, overview
Source tissue: cardiac myocyte (GRK2); cardiac myocyte (GRK3); heart (distribution of GRK2 in mouse myocardial tissue, overview); heart (distribution of GRK3 in mouse myocardial tissue, overview)
Variants: construction of transgenic mice with cardiac-restricted expression of a competitive inhibitor of GRK3, i.e. the carboxyl-terminal plasma membrane targeting domain of GRK3 from Rattus norvegicus, show significantly enhanced agonist-stimulated beta1-adrenergic receptor-mediated activation of ERK1/2, but no alterations of cardiac mass or left ventricular dimensions, versus cardiac myocytes from nontransgenic littermate control mice consistent with inhibition of GRK3, overview
Names used: GRK2; GRK3

Xin, W.; Tran, T.M.; Richter, W.; Clark, R.B.; Rich, T.C. Roles of GRK and PDE4 activities in the regulation of beta2 adrenergic signaling (2008), J. Gen. Physiol., 131, 349-364.
Organisms: Homo sapiens
Natural substrates and products: ATP + beta2-adrenergic receptor -> ADP + beta2-adrenergic receptor phosphate (role of GRK activity in the regulation of beta2 adrenergic signaling, feedback mechanism, overview); GRK-mediated desensitization of beta2-adrenergic receptors is sufficient to cause declines in cAMP signals. GRK-mediated desensitization is primarily responsible for a sustained suppression of beta2AR signaling, overview
Substrates and products: ATP + beta2-adrenergic receptor -> ADP + beta2-adrenergic receptor phosphate
Cofactors: ATP
Inhibitors (-): 59-74E
KM: kinetics
Source tissue: HEK-293 cell

Loniewski, K.; Shi, Y.; Pestka, J.; Parameswaran, N. Toll-like receptors differentially regulate GPCR kinases and arrestins in primary macrophages (2008), Mol. Immunol., 45, 2312-2322.
Organisms: Mus musculus, Mus musculus C57BL/6
Protein: C57BL/six mice [Mus musculus, Mus musculus C57BL/6]
Natural substrates and products: G protein-coupled receptors and Toll-like receptors play a crucial role in the regulation of macrophage biology and innate immunity, overview [Mus musculus, Mus musculus C57BL/6]
Activators (+): activation of Toll-like receptors significantly increases GRK2 expression in primary macrophages, mechanism, overview [Mus musculus]
Source tissue: macrophage (peritoneal macrophages, activation of Toll-like receptors significantly increases GRK2 expression in primary macrophages, mechanism, overview) [Mus musculus]
Names used: G-protein coupled receptor kinase 2 [Mus musculus]; GRK2 [Mus musculus]

Lymperopoulos, A.; Rengo, G.; Zincarelli, C.; Soltys, S.; Koch, W.J. Modulation of adrenal catecholamine secretion by in vivo gene transfer and manipulation of G protein-coupled receptor kinase-2 activity (2008), Mol. Ther., 16, 302-307.
Organisms: Rattus norvegicus
Protein: Grk3 (P26819)
Natural substrates and products: GRK2 causes enhanced catecholamine secretion by desensitizing sympatho-inhibitory alpha2-adrenergic receptors of chromaffin cells and thereby aggravating heart failure
Inhibitors (-): betaARKct (a GRK2 inhibitor)
Source tissue: heart
Variants: expression of GRK2 using an adenoviral expression system in suprerenal glands, the transgene-expression is restricted to the adrenal cortical region, overview, the method is not useful for effectively manipulating adrenal gland signalling, overview
Cloning: expression of GRK2 using an adenoviral expression system in suprerenal glands, the transgene-expression is restricted to the adrenal cortical region, overview
Names used: G protein-coupled receptor kinase-2; GRK2

Martini, J.S.; Raake, P.; Vinge, L.E.; DeGeorge, B.; Chuprun, J.K.; Harris, D.M.; Gao, E.; Eckhart, A.D.; Pitcher, J.A.; Koch, W.J. Uncovering G protein-coupled receptor kinase-5 as a histone deacetylase kinase in the nucleus of cardiomyocytes (2008), Proc. Natl. Acad. Sci. USA, 105, 12457-12462.
Organisms: Mus musculus
Protein: Grk3 (Q3UYH7)
Natural substrates and products: GRK2 is important for myocardial regulation, and is up-regulated in the dysfunctional heart
Substrates and products: no activity of GRK2 with alpha1-adrenergic receptor. GRK2 does not show class II histone deacetylase kinase activity or interaction with histone deacetylase kinases in vivo
Localisation: membrane; GRK2 is not located in the nucleus
Source tissue: cardiomyocyte
Variants: cardiac GRK2 overexpression does not augments hypertrophy in vivo, phenotype, overview
Names used: GRK2

Mayer, G.; Wulffen, B.; Huber, C.; Brockmann, J.; Flicke, B.; Neumann, L.; Hafenbradl, D.; Klebl, B.M.; Lohse, M.J.; Krasel, C.; Blind, M. An RNA molecule that specifically inhibits G-protein-coupled receptor kinase 2 in vitro (2008), RNA, 14, 524-534.
Organisms: Homo sapiens
Substrates and products: GRK2 also phosphorylates rhodopsin, cf. EC 2.7.11.14
Cofactors: ATP
Metals and ions: Mg2+
Inhibitors (-): RNA aptamer C13 (development and synthesis of a highly specific RNA aptamer C13 that potently inhibits GRK2 by binding to it kinase domain, binding kinetics, inhibitor secondary structure, overview)
IC50: 0.0000041 mM for RNA aptamer C13 (inhibition of GRK2, kinetics, overview)
pH optimum: 7.4 (assay at)
Temperature optimum: 22 °C (assay at room temperature)
Cloning: expression of GST-tagged GRK2 and GRK2 C-terminal or N-terminal domains in Spodoptera frugiperda Sf9 cells using the baculovirus transfection method
Purification: recombinant GST-tagged GRK2 and GRK2 C-terminal or N-terminal domains from insect Sf9 cells by ion exchange and heparin affinity chromatography
Names used: G-protein-coupled receptor kinase 2; GRK2

Molina, E.J.; Gupta, D.; Palma, J.; Gaughan, J.P.; Macha, M. Right ventricular beneficial effects of beta adrenergic receptor kinase inhibitor (betaARKct) gene transfer in a rat model of severe pressure overload (2009), Biomed. Pharmacother., 63, 331-336.
Organisms: Rattus norvegicus
Natural substrates and products: ATP + beta-adrenergic receptor -> ADP + beta-adrenergic receptor phosphate
Cofactors: ATP
Inhibitors (-): betaARKct
Expression: up-regulated (as heart failure progresses after adenoviral-betaARKct gene delivery, betaARK1 levels progressively increase)
Source tissue: heart
Names used: beta adrenergic receptor kinase; betaAR kinase 1; betaARK1

Gupta, D.; Molina, E.J.; Palma, J.; Gaughan, J.P.; Long, W.; Macha, M. Adenoviral beta-adrenergic receptor kinase inhibitor gene transfer improves exercise capacity, cardiac contractility, and systemic inflammation in a model of pressure overload hypertrophy (2008), Cardiovasc. Drugs Ther., 22, 373-381.
Organisms: Rattus norvegicus
Inhibitors (-): betaARKct (injection of betaARKct is associated with decreased levels of betaARK1 at 7, 14, and 21 days)
Expression: up-regulated (protein levels of endogenous betaARK1 progressively increase with progression of heart failure)
Source tissue: heart
Names used: beta-adrenergic receptor kinase; beta-ARK

Kahsai, A.; Zhu, S.; Fenteany, G. G protein-coupled receptor kinase 2 activates radixin, regulating membrane protrusion and motility in epithelial cells (2010), Biochim. Biophys. Acta, 1803, 300-310.
Organisms: Homo sapiens
Natural substrates and products: ezrin + ATP -> phosphorylated ezrin + ADP; moesin + ATP -> phosphorylated moesin + ADP; radixin + ATP -> phosphorylated radixin + ADP
Function: physiological function (GRK2 regulates membrane protrusion and collective migration of a cell sheet during wound closure in MDCK cell monolayers at least partly through phosphorylation of ezrin/radixin/moesin (ERM) proteins, in particular radixin)
Source tissue: MDCK cell
Variants: K220R (kinase-dead mutant shows no phosphorylation of ezrin/radixin/moesin (ERM) proteins)
pH optimum: 7.5 (assay at)
Temperature optimum: 30 °C (assay at)
Names used: GRK2

Chen, M.; Sato, P.Y.; Chuprun, J.K.; Peroutka, R.J.; Otis, N.J.; Ibetti, J.; Pan, S.; Sheu, S.S.; Gao, E.; Koch, W.J. Prodeath signaling of g protein-coupled receptor kinase 2 in cardiac myocytes after ischemic stress occurs via extracellular signal-regulated kinase-dependent heat shock protein 90-mediated mitochondrial targeting (2013), Circ. Res., 112, 1121-1134.
Organisms: Bos taurus, Rattus norvegicus
Natural substrates and products: carboxyl-terminus of GRK2 interacts with Hsp90. Reactive oxygen species (ROS)-mediated mitochrondrial localisation of GRK2 is dependent on Hsp90 binding [Bos taurus]; GRK2 interacts with Hsp90. Reactive oxygen species (ROS)-mediated mitochrondrial localisation of GRK2 is dependent on Hsp90 binding [Rattus norvegicus]
Localisation: mitochondrion (after myocardial ischemic and oxidative stress there is increased mitochondrial GRK2 translocation) [Rattus norvegicus, Bos taurus]
Source tissue: myocyte [Rattus norvegicus, Bos taurus]
Post-translational modification: phosphoprotein [Rattus norvegicus]; phosphoprotein (phosphorylated at Ser670) [Bos taurus]
Variants: DELTA495-689 (carboxyl-terminus is expressed as a Flag-tagged betaARKct (GRK2 amino acids 495-689) in HeLa and HEK293 cells) [Bos taurus]; S670A (cells overexpressing the S670A-GRK2 mutant have less H2O2-induced death as determined by the terminal deoxynucleotidyl transferase dUTP nick end labeling assay. In cells expressing mutant GRK2, the amount of cell death is significantly reduced by 36.4%. Mutant displays significantly less Hsp90 binding in myocytes after oxidative stress compared with wild-type GRK2. Nonphosphorylated mutant S670A is not localized to mitochondria after oxidative stress) [Bos taurus]; S670D (mutant shows the highest level of interaction with Hsp90 compared to wild-type and mutant S670A) [Bos taurus]
Cloning: carboxyl-terminus is expressed as a Flag-tagged betaARKct (GRK2 amino acids 495-689) in HeLa and HEK293 cells [Bos taurus]
Names used: bARKct [Rattus norvegicus, Bos taurus]; carboxyl-terminus of beta-adrenergic receptor kinase [Rattus norvegicus, Bos taurus]; GRK2 [Rattus norvegicus, Bos taurus]

Ciccarelli, M.; Chuprun, J.K.; Rengo, G.; Gao, E.; Wei, Z.; Peroutka, R.J.; Gold, J.I.; Gumpert, A.; Chen, M.; Otis, N.J.; Dorn, G.W.; Trimarco, B.; Iaccarino, G.; Koch, W.J. G protein-coupled receptor kinase 2 activity impairs cardiac glucose uptake and promotes insulin resistance after myocardial ischemia (2011), Circulation, 123, 1953-1962.
Organisms: Mus musculus
Natural substrates and products: ATP + insulin receptor substrate-1 -> ADP + phosphorylated-insulin receptor substrate-1
Function: malfunction (transgenic mice with cardiac-specific overexpression of GRK2 negatively impact cardiac metabolism by inhibiting glucose uptake and desensitization of insulin signaling, which increases after ischemic injury and precedes heart failure development. Mechanistically, GRK2 interacts with and directly phosphorylates insulin receptor substrate-1 (IRS1) in cardiomyocytes causing insulin-dependent negative signaling feedback including inhibition of membrane translocation of the glucose transporter, GLUT4)
Variants: K220R (kinase-dead mutant fails to alter Akt activation and GLUT4 membrane translocation in response to insulin)
Names used: GRK2

Cheng, S.; Maier, D.; Hipfner, D.R. Drosophila G-protein-coupled receptor kinase 2 regulates cAMP-dependent Hedgehog signaling (2012), Development, 139, 85-94.
Organisms: Drosophila melanogaster
Function: malfunction (using gprk2 mutant flies its shown that G-protein-coupled receptor kinase 2 regulates cAMP-dependent Hedgehog signaling)
Names used: GRK2

Garcia-Guerra, L.; Nieto-Vazquez, I.; Vila-Bedmar, R.; Jurado-Pueyo, M.; Zalba, G.; Diez, J.; Murga, C.; Fernandez-Veledo, S.; Mayor, F.; Lorenzo, M. G protein-coupled receptor kinase 2 plays a relevant role in insulin resistance and obesity (2010), Diabetes, 59, 2407-2417.
Organisms: Mus musculus
Function: malfunction (the influence of GRK2 levels is investigated in insulin signaling in myoblasts and adipocytes with experimentally increased or silenced levels of GRK2, as well as in GRK2 hemizygous animals expressing 50% lower levels of this kinase in three different models of insulin resistance: TNF-alpha infusion, aging, and high-fat diet (HFD). GRK2 levels are increased by 2fold in muscle and adipose tissue in the animal models tested. In contrast, hemizygous GRK2 mice show enhanced insulin sensitivity and do not develop insulin resistance by TNF-alpha, aging, or high-fat diet. Reduced GRK2 levels induce a lean phenotype and decrease age-related adiposity); physiological function (insulin signaling is regulated by GRK2 levels in adipocytes and myocytes)
Expression: up-regulated (GRK2 protein expression is enhanced under insulin-resistant conditions)
Source tissue: adipocyte; myoblast
Names used: GRK2

DSouza, K.M.; Malhotra, R.; Philip, J.L.; Staron, M.L.; Theccanat, T.; Jeevanandam, V.; Akhter, S.A. G protein-coupled receptor kinase-2 is a novel regulator of collagen synthesis in adult human cardiac fibroblasts (2011), J. Biol. Chem., 286, 15507-15516.
Organisms: Homo sapiens
Substrates and products: ATP + rhodopsin -> ADP + phosphorylated rhodopsin
Inhibitors (-): GRK2ct (GRK2 inhibitor GRK2ct corresponding to the carboxyl-terminal 194 amino acids of GRK2 is expressed in failing cardiac fibroblasts using an adenoviral-mediated approach driven by the CMV promoter. Inhibition restores beta-agonist stimulated inhibition of collagen synthesis and decreases collagen synthesis in response to TGF beta stimulation)
Function: malfunction (overexpression of GRK2 in normal cardiac fibroblasts recapitulates a heart failure phenotype with minimal inhibition of collagen synthesis following beta-agonist stimulation. Knockdown of GRK2 expression in normal cardiac fibroblasts enhances cAMP production and leads to greater beta-agonist-mediated inhibition of basal and TGF beta-stimulated collagen synthesis versus control. Inhibition of GRK2 activity in failing cardiac fibroblasts by expression of the GRK2 inhibitor, GRK2ct, or siRNA-mediated knockdown restores beta-agonist stimulated inhibition of collagen synthesis and decreases collagen synthesis in response to TGF beta stimulation); physiological function (GRK2 plays a significant role in regulating collagen synthesis in adult human cardiac fibroblasts)
Expression: up-regulated (a 4fold increase in GRK2 expression in the failing cardiac fibroblasts is detected compared with normal controls)
Source tissue: fibroblast
pH optimum: 7.5 (assay at)
Temperature optimum: 20 °C (assay at)
Names used: GRK2

Fernandez, N.; Gottardo, F.L.; Alonso, M.N.; Monczor, F.; Shayo, C.; Davio, C. Roles of phosphorylation-dependent and -independent mechanisms in the regulation of histamine H2 receptor by G protein-coupled receptor kinase 2 (2011), J. Biol. Chem., 286, 28697-28706.
Organisms: Bos taurus
Natural substrates and products: histamine H2 receptor + ATP -> phosphorylated histamine H2 receptor + ADP
Function: malfunction (GRK2 kinase activity and, therefore, histamine H2 receptor phosphorylation, is required to achieve H2R internalization but not receptor desensitization)
Variants: D110A (the expression of the D110A mutant in COS7-transfected cells fails to desensitize the histamine H2 receptor); D110A/K220R (double mutant has a disrupted RGS (regulator of G protein signalling) function. Although double mutant coimmunoprecipitates with the histamine H2 receptor, it reverses GRK2K220R-mediated histamine H2 receptor desensitization); K220R (catalytically inactive mutant. Mutant cells desensitize histamine H2 receptor signaling in the same degree as the GRK2 wild type cells. Although the receptor phosphorylation is crucial for histamine H2 receptor internalization and resensitization, the kinase activity is not required to achieve histamine H2 receptor desensitization); to identify the domains responsible for the kinase-independent receptor desensitization, the histamine H2 receptor is co-transfected with constructions encoding the GRK2 RGS-homology domain (RH) and the RH or the kinase domain fused to the pleckstrin homology domain. Results demonstrate that the RH domain of GRK2 is sufficient to desensitize the histamine H2 receptor
Cloning: expresed in HEK293T cells and COS7 cells
Names used: GRK2

Valanne, S.; Myllymaeki, H.; Kallio, J.; Schmid, M.R.; Kleino, A.; Murumaegi, A.; Airaksinen, L.; Kotipelto, T.; Kaustio, M.; Ulvila, J.; Esfahani, S.S.; Engstroem, Y.; Silvennoinen, O.; Hultmark, D.; Parikka, M.; Raemet, M. Genome-wide RNA interference in Drosophila cells identifies G protein-coupled receptor kinase 2 as a conserved regulator of NF-kappaB signaling (2010), J. Immunol., 184, 6188-6198.
Organisms: Danio rerio, Drosophila melanogaster, Homo sapiens
Natural substrates and products: Gprk2 interacts with the Drosophila IkB homolog Cactus [Drosophila melanogaster]
Function: malfunction (morpholino silencing of the zebrafish ortholog of Gprk2 in fish embryos causes impaired cytokine expression after Escherichia coli infection) [Danio rerio]; malfunction (RNA silencing of GRK5 in HeLa cells impairs NF-kappaB reporter activity) [Homo sapiens]; malfunction (using a genome-wide RNAi screen Grk2 is identified as a conserved regulator of NF-kappaB signaling) [Drosophila melanogaster]
Localisation: cell membrane [Drosophila melanogaster, Homo sapiens]; cytoplasm [Drosophila melanogaster, Homo sapiens]
Source tissue: HeLa cell [Homo sapiens]
Names used: Gprk2 [Drosophila melanogaster]; GRK5 [Homo sapiens, Danio rerio]

Tesmer, J.J.; Tesmer, V.M.; Lodowski, D.T.; Steinhagen, H.; Huber, J. Structure of human G protein-coupled receptor kinase 2 in complex with the kinase inhibitor balanol (2010), J. Med. Chem., 53, 1867-1870.
Organisms: Homo sapiens
Protein: GRK2 (P25098)
Substrates and products: tubulin + ATP -> phosphorylated-tubulin + ADP
Inhibitors (-): balanol
IC50: 0.00005 mM for balanol (pH 7.4, 20°C)
pH optimum: 7.4 (assay at)
Temperature optimum: 20 °C (assay at)
Crystal structure: crystal structures of human GRK2 in complex with Gbetagamma in the presence and absence of the AGC (protein kinase A, kinase G, and kinase C subfamily) kinase inhibitor balanol is determined. Balanol stabilizes the kinase domain of GRK2 in a slightly more closed conformation distinct from that of the protein kinase A balanol complex
Cloning: expressed in Sf9 clls using the baculovirus expression system
Names used: GRK2

Le Sommer, C.; Barrows, N.; Bradrick, S.; Pearson, J.; Garcia-Blanco, M. G Protein-coupled receptor kinase 2 promotes flaviviridae entry and replication (2012), PLoS Negl. Trop. Dis., 6, e1820.
Organisms: Mus musculus
Function: malfunction (using siRNA-mediated knockdown of GRK2 in mouse embryonic fibroblasts it is shown that GRK2 is required for efficient propagation of viruses from the Flaviviridae family and that a decrease in GRK2 level alters both virus entry and RNA genome amplification)
Source tissue: embryonic fibroblast cell line
Names used: GRK2

Asai, D.; Murata, M.; Toita, R.; Kawano, T.; Nakashima, H.; Kang, J.H. Role of amino acid residues surrounding the phosphorylation site in peptide substrates of G protein-coupled receptor kinase 2 (GRK2) (2016), Amino Acids, 48, 2875-2880.
Organisms: Homo sapiens
Natural substrates and products: ATP + [beta-adrenergic receptor] -> ADP + phospho-[beta-adrenergic receptor]
Substrates and products: ATP + Ac-DEMEFTEAESNMN-NH2 -> ADP + Ac-DEMEFpTEAESNMN-NH2 (highly specific substrate with phosphorylation sites at Thr409 and Ser413); ATP + Ac-DEMEFTHAESNMN-NH2 -> ADP + Ac-DEMEFpTHAESNMN-NH2; ATP + Ac-DEMKFTEAESNMN-NH2 -> ADP + Ac-DEMKFpTEAESNMN-NH2; ATP + Ac-DEMKFTHAESNMN-NH2 -> ADP + Ac-DEMKFpTHAESNMN-NH2; ATP + Ac-DEMSFTEAESNMN-NH2 -> ADP + Ac-DEMSFpTEAESNMN-NH2; ATP + Ac-DEMSFTHAEANMN-NH2 -> ADP + Ac-DEMSFpTHAEANMN-NH2; ATP + Ac-EEMEFSEAEANMN-NH2 -> ADP + Ac-EEMEFpSEAEANMN-NH2; ATP + Ac-EEMEFSEEAANMN-NH2 -> ADP + Ac-EEMEFpSEEAANMN-NH2; ATP + Ac-EEMEFTEVEANMN-NH2 -> ADP + Ac-EEMEFpTEVEANMN-NH2
Names used: G protein-coupled receptor kinase 2; GRK2

Inagaki, S.; Ghirlando, R.; Vishnivetskiy, S.A.; Homan, K.T.; White, J.F.; Tesmer, J.J.; Gurevich, V.V.; Grisshammer, R. G protein-coupled receptor kinase 2 (GRK2) and 5 (GRK5) exhibit selective phosphorylation of the neurotensin receptor in vitro (2015), Biochemistry, 54, 4320-4329.
Organisms: Homo sapiens
Natural substrates and products: ATP + [neurotensin receptor] -> ADP + phospho-[neurotensin receptor] (the enzyme phosphorylates only the C-terminal serine residues)
Variants: S670A (inactive)
Names used: G protein-coupled receptor kinase 2; GRK2

Brackley, A.D.; Gomez, R.; Akopian, A.N.; Henry, M.A.; Jeske, N.A. GRK2 constitutively governs peripheral delta opioid receptor activity (2016), Cell Rep., 16, 2686-2698.
Organisms: Rattus norvegicus
Natural substrates and products: ATP + [delta opioid receptor] -> ADP + phospho-[delta opioid receptor]
Function: physiological function (the enzyme naively associates with plasma membrane delta opioid receptor in peripheral sensory neurons to inhibit analgesic agonist efficacy)
Source tissue: neuron
Names used: G protein-coupled receptor kinase 2; GRK2

Robinson, J.D.; Pitcher, J.A. G protein-coupled receptor kinase 2 (GRK2) is a Rho-activated scaffold protein for the ERK MAP kinase cascade (2013), Cell. Signal., 25, 2831-2839.
Organisms: Rattus norvegicus
Natural substrates and products: ATP + [beta-adrenergic receptor] -> ADP + phospho-[beta-adrenergic receptor]; RhoAGTP is a binding partner for enzyme GRK2
Function: metabolism (G protein-coupled receptor kinase 2 is a RhoA effector that serves as a RhoA-activated scaffold protein for the ERK MAP kinase cascade); physiological function (the enzyme is required for epidermal growth factor-induced, Rho- and ERK-dependent thymidine incorporation in vascular smooth muscle cells. Increased levels of GRK2 are associated with hypertension)
Source tissue: vascular smooth muscle cell
Names used: G protein-coupled receptor kinase 2; GRK2

Asai, D.; Toita, R.; Murata, M.; Katayama, Y.; Nakashima, H.; Kang, J.H. Peptide substrates for G protein-coupled receptor kinase 2 (2014), FEBS Lett., 588, 2129-2132.
Organisms: Homo sapiens
Natural substrates and products: ATP + beta2-adrenergic receptor -> ADP + phosphorylated beta2-adrenergic receptor
Substrates and products: ATP + alpha-synuclein -> ADP + phosphorylated alpha-synuclein; ATP + beta-synuclein -> ADP + phosphorylated beta-synuclein; ATP + DEMEFTEAESNMN -> ADP + DEMEFpTEAESNMN (best substrate); ATP + dephospho-beta-tubulin -> ADP + phosphorylated beta-tubulin; ATP + epithelial Na+ channel -> ADP + phosphorylated epithelial Na+ channel; ATP + ezrin -> ADP + phosphorylated ezrin; ATP + Nedd4 protein -> ADP + phosphorylated Nedd4 protein; ATP + Nedd4-2 protein -> ADP + phosphorylated Nedd4-2 protein; ATP + p38 mitogen-activated protein kinase -> ADP + phosphorylated p38 mitogen-activated protein kinase; ATP + phosducin -> ADP + phosphorylated phosducin; ATP + phosphodiesterase gamma -> ADP + phosphorylated phosphodiesterase gamma; ATP + platelet-derived growth factor receptor-beta protein -> ADP + phosphorylated platelet-derived growth factor receptor; ATP + rhodopsin -> ADP + phosphorylated rhodopsin; ATP + ribosomal protein P2 -> ADP + phosphorylated ribosomal protein P2; ATP + RRREEEEESAAA -> ADP + RRREEEEEpSAAA; ATP + Smad2 protein -> ADP + phosphorylated Smad2 protein
KM: 0.0339 mM for DEMEFTEAESNMN (at pH and °C)
Names used: G protein-coupled receptor kinase 2; GRK2

Philipp, M.; Berger, I.M.; Just, S.; Caron, M.G. Overlapping and opposing functions of G protein-coupled receptor kinase 2 (GRK2) and GRK5 during heart development (2014), J. Biol. Chem., 289, 26119-26130.
Organisms: Danio rerio
Natural substrates and products: ATP + [beta-adrenergic receptor] -> ADP + phospho-[beta-adrenergic receptor]
Function: physiological function (the enzyme distinctly governs myocardial development and function)
Source tissue: embryo; heart
Names used: G protein-coupled receptor kinase 2; GRK2

Woodall, B.P.; Woodall, M.C.; Luongo, T.S.; Grisanti, L.A.; Tilley, D.G.; Elrod, J.W.; Koch, W.J. Skeletal muscle-specific G protein-coupled receptor kinase 2 ablation alters isolated skeletal muscle mechanics and enhances clenbuterol-stimulated hypertrophy (2016), J. Biol. Chem., 291, 21913-21924.
Organisms: Mus musculus
Natural substrates and products: ATP + [beta2-adrenergic receptor] -> ADP + phospho-[beta2-adrenergic receptor]
Function: physiological function (G protein-coupled receptor kinase 2 activity in the heart directly correlate with cardiac contractile function. The enzyme plays a role a modulator of contractile properties in skeletal muscle as well as beta2-adrenergic receptor-induced hypertrophy)
Source tissue: heart; skeletal muscle
Names used: G protein-coupled receptor kinase 2; Gprk2

Rivas, V.; Carmona, R.; Munoz-Chapuli, R.; Mendiola, M.; Nogues, L.; Reglero, C.; Miguel-Martin, M.; Garcia-Escudero, R.; Dorn, G.W.; Hardisson, D.; Mayor, F.; Penela, P. Developmental and tumoral vascularization is regulated by G protein-coupled receptor kinase 2 (2013), J. Clin. Invest., 123, 4714-4730.
Organisms: Mus musculus
Natural substrates and products: ATP + [beta-adrenergic receptor] -> ADP + phospho-[beta-adrenergic receptor]
Function: malfunction (enzyme ablation leads to marked vascular malformations involving impaired recruitment of mural cells. Enzyme downregulation is a relevant event in the tumoral angiogenic switch); physiological function (G protein-coupled receptor kinase 2 is a key angiogenesis regulator)
Source tissue: endothelial cell
Names used: G protein-coupled receptor kinase 2; GRK2

Waldschmidt, H.V.; Homan, K.T.; Cruz-Rodriguez, O.; Cato, M.C.; Waninger-Saroni, J.; Larimore, K.M.; Cannavo, A.; Song, J.; Cheung, J.Y.; Kirchhoff, P.D.; Koch, W.J.; Tesmer, J.J.; Larsen, S.D. Structure-based design, synthesis, and biological evaluation of highly selective and potent G protein-coupled receptor kinase 2 inhibitors (2016), J. Med. Chem., 59, 3793-3807.
Organisms: Bos taurus
Protein: GRK2 (P21146)
Natural substrates and products: ATP + [beta-adrenergic receptor] -> ADP + phospho-[beta-adrenergic receptor]
Inhibitors (-): 4-(3-((2,6-bis(trifluoromethyl)benzyl)carbamoyl)-4-fluorophenyl)-N-(1H-indazol-5-yl)-6-methyl-2-oxo-1,2,3,4-tetrahydropyrimidine-5-carboxamide; 4-(3-((2,6-dichlorobenzyl)carbamoyl)-4-fluorophenyl)-N-(1H-indazol-5-yl)-6-methyl-2-oxo-1,2,3,4-tetrahydropyrimidine-5-carboxamide; 4-(3-((2,6-difluorobenzyl)carbamoyl)-4-fluorophenyl)-N-(1H-indazol-5-yl)-6-methyl-2-oxo-1,2,3,4-tetrahydropyrimidine-5-carboxamide; 4-(3-((2,6-dimethoxybenzyl)carbamoyl)-4-fluorophenyl)-N-(1Hindazol-5-yl)-6-methyl-2-oxo-1,2,3,4-tetrahydropyrimidine-5-carboxamide; 4-(3-((2,6-dimethylbenzyl)carbamoyl)-4-fluorophenyl)-N-(1H-indazol-5-yl)-6-methyl-2-oxo-1,2,3,4-tetrahydropyrimidine-5 carboxamide; 4-(3-((2,6-dimethylbenzyl)carbamoyl)-4-fluorophenyl)-N-(1H-indazol-5-yl)-N,6-dimethyl-2-oxo-1,2,3,4-tetrahydropyrimidine-5-carboxamide; 4-(3-((2,6-dimethylphenethyl)carbamoyl)-4-fluorophenyl)-N-(1H-indazol-5-yl)-6-methyl-2-oxo-1,2,3,4-tetrahydropyrimidine-5-carboxamide; 4-(3-((3,5-bis(trifluoromethyl)benzyl)carbamoyl)-4-fluorophenyl)-N-(1H-indazol-5-yl)-6-methyl-2-oxo-1,2,3,4-tetrahydropyrimidine-5-carboxamide; 4-(3-(2-((2,6-bis(trifluoromethyl)benzyl)amino)-2-oxoethyl)-4-fluorophenyl)-N-(1H-indazol-5-yl)-6-methyl-2-oxo-1,2,3,4-tetrahydropyrimidine-5-carboxamide; 4-(3-(2-((2,6-dimethoxybenzyl)amino)-2-oxoethyl)-4-fluorophenyl)-N-(1H-indazol-5-yl)-6-methyl-2-oxo-1,2,3,4-tetrahydropyrimidine-5-carboxamide; 4-(3-(2-((2,6-dimethylbenzyl)amino)-2-oxoethyl)-4-fluorophenyl)-N-(1H-indazol-5-yl)-6-methyl-2-oxo-1,2,3,4-tetrahydropyrimidine-5-carboxamide; 4-(3-(benzylcarbamoyl)-4-fluorophenyl)-N-(1H-indazol-5-yl)-6-methyl-2-oxo-1,2,3,4-tetrahydropyrimidine-5-carboxamide; 4-(4-fluoro-3-(((3-methylpyridin-2-yl)methyl)carbamoyl)phenyl)-N-(1H-indazol-5-yl)-6-methyl-2-oxo-1,2,3,4-tetrahydropyrimidine-5-carboxamide; 4-(4-fluoro-3-((2-(pyridin-2-yl)ethyl)carbamoyl)phenyl)-N-(1H-indazol-5-yl)-6-methyl-2-oxo-1,2,3,4-tetrahydropyrimidine-5-carboxamide; 4-(4-fluoro-3-((2-(pyridin-4-yl)ethyl)carbamoyl)phenyl)-N-(1H-indazol-5-yl)-6-methyl-2-oxo-1,2,3,4-tetrahydropyrimidine-5-carboxamide; 4-(4-fluoro-3-((2-methoxybenzyl)carbamoyl)phenyl)-N-(1H-indazol-5-yl)-6-methyl-2-oxo-1,2,3,4-tetrahydropyrimidine-5-carboxamide; 4-(4-fluoro-3-((3-fluorobenzyl)carbamoyl)phenyl)-N-(1H-indazol-5-yl)-6-methyl-2-oxo-1,2,3,4-tetrahydropyrimidine-5-carboxamide; 4-(4-fluoro-3-((3-methoxybenzyl)carbamoyl)phenyl)-N-(1H-indazol-5-yl)-6-methyl-2-oxo-1,2,3,4-tetrahydropyrimidine-5-carboxamide; 4-(4-fluoro-3-((4-methoxybenzyl)carbamoyl)phenyl)-N-(1H-indazol-5-yl)-6-methyl-2-oxo-1,2,3,4-tetrahydropyrimidine-5-carboxamide; 4-(4-fluoro-3-((isoquinolin-1-ylmethyl)carbamoyl)phenyl)-N-(1H-indazol-5-yl)-6-methyl-2-oxo-1,2,3,4-tetrahydropyrimidine-5-carboxamide; 4-(4-fluoro-3-((pyridin-2-ylmethyl)carbamoyl)phenyl)-N-(1H-indazol-5-yl)-6-methyl-2-oxo-1,2,3,4-tetrahydropyrimidine-5-carboxamide; 4-(4-fluoro-3-(methylcarbamoyl)phenyl)-N-(1H-indazol-5-yl)-6-methyl-2-oxo-1,2,3,4-tetrahydropyrimidine-5-carboxamide; 5-(5-((1H-indazol-5-yl)carbamoyl)-6-methyl-2-oxo-1,2,3,4-tetrahydropyrimidin-4-yl)-2-fluorobenzoic acid; balanol; CCG-224406; GSK180736A; N-(benzo[d][1,3]dioxol-5-yl)-4-(4-fluoro-3-((pyridin-2-ylmethyl)-carbamoyl)phenyl)-6-methyl-2-oxo-1,2,3,4-tetrahydropyrimidine-5-carboxamide; paroxetine; Takeda103A
IC50: 0.00002 mM for Takeda103A (at pH 7.0, temperature not specified in the publication); 0.00006 mM for 4-(4-fluoro-3-((2-methoxybenzyl)carbamoyl)phenyl)-N-(1H-indazol-5-yl)-6-methyl-2-oxo-1,2,3,4-tetrahydropyrimidine-5-carboxamide (at pH 7.0, temperature not specified in the publication); 0.00007 mM for 4-(3-((2,6-dimethylbenzyl)carbamoyl)-4-fluorophenyl)-N-(1H-indazol-5-yl)-6-methyl-2-oxo-1,2,3,4-tetrahydropyrimidine-5 carboxamide (at pH 7.0, temperature not specified in the publication); 0.00013 mM for CCG-224406 (at pH 7.0, temperature not specified in the publication); 0.00013 mM for 4-(3-((2,6-dichlorobenzyl)carbamoyl)-4-fluorophenyl)-N-(1H-indazol-5-yl)-6-methyl-2-oxo-1,2,3,4-tetrahydropyrimidine-5-carboxamide (at pH 7.0, temperature not specified in the publication); 0.00013 mM for 4-(3-((2,6-dimethoxybenzyl)carbamoyl)-4-fluorophenyl)-N-(1Hindazol-5-yl)-6-methyl-2-oxo-1,2,3,4-tetrahydropyrimidine-5-carboxamide (at pH 7.0, temperature not specified in the publication); 0.00015 mM for 4-(4-fluoro-3-((pyridin-2-ylmethyl)carbamoyl)phenyl)-N-(1H-indazol-5-yl)-6-methyl-2-oxo-1,2,3,4-tetrahydropyrimidine-5-carboxamide (at pH 7.0, temperature not specified in the publication); 0.0002 mM for 4-(4-fluoro-3-((3-fluorobenzyl)carbamoyl)phenyl)-N-(1H-indazol-5-yl)-6-methyl-2-oxo-1,2,3,4-tetrahydropyrimidine-5-carboxamide (at pH 7.0, temperature not specified in the publication); 0.00022 mM for 4-(3-((2,6-difluorobenzyl)carbamoyl)-4-fluorophenyl)-N-(1H-indazol-5-yl)-6-methyl-2-oxo-1,2,3,4-tetrahydropyrimidine-5-carboxamide (at pH 7.0, temperature not specified in the publication); 0.00023 mM for 4-(3-((2,6-dimethylphenethyl)carbamoyl)-4-fluorophenyl)-N-(1H-indazol-5-yl)-6-methyl-2-oxo-1,2,3,4-tetrahydropyrimidine-5-carboxamide (at pH 7.0, temperature not specified in the publication); 0.00028 mM for 4-(4-fluoro-3-((2-(pyridin-2-yl)ethyl)carbamoyl)phenyl)-N-(1H-indazol-5-yl)-6-methyl-2-oxo-1,2,3,4-tetrahydropyrimidine-5-carboxamide (at pH 7.0, temperature not specified in the publication); 0.00028 mM for 4-(4-fluoro-3-((isoquinolin-1-ylmethyl)carbamoyl)phenyl)-N-(1H-indazol-5-yl)-6-methyl-2-oxo-1,2,3,4-tetrahydropyrimidine-5-carboxamide (at pH 7.0, temperature not specified in the publication); 0.00042 mM for 4-(4-fluoro-3-((3-methoxybenzyl)carbamoyl)phenyl)-N-(1H-indazol-5-yl)-6-methyl-2-oxo-1,2,3,4-tetrahydropyrimidine-5-carboxamide (at pH 7.0, temperature not specified in the publication); 0.00045 mM for 4-(3-(2-((2,6-dimethoxybenzyl)amino)-2-oxoethyl)-4-fluorophenyl)-N-(1H-indazol-5-yl)-6-methyl-2-oxo-1,2,3,4-tetrahydropyrimidine-5-carboxamide (at pH 7.0, temperature not specified in the publication); 0.00046 mM for 4-(4-fluoro-3-((4-methoxybenzyl)carbamoyl)phenyl)-N-(1H-indazol-5-yl)-6-methyl-2-oxo-1,2,3,4-tetrahydropyrimidine-5-carboxamide (at pH 7.0, temperature not specified in the publication); 0.00069 mM for 4-(3-(benzylcarbamoyl)-4-fluorophenyl)-N-(1H-indazol-5-yl)-6-methyl-2-oxo-1,2,3,4-tetrahydropyrimidine-5-carboxamide (at pH 7.0, temperature not specified in the publication); 0.00077 mM for GSK180736A (at pH 7.0, temperature not specified in the publication); 0.0012 mM for 4-(3-((2,6-bis(trifluoromethyl)benzyl)carbamoyl)-4-fluorophenyl)-N-(1H-indazol-5-yl)-6-methyl-2-oxo-1,2,3,4-tetrahydropyrimidine-5-carboxamide (at pH 7.0, temperature not specified in the publication); 0.00138 mM for paroxetine (at pH 7.0, temperature not specified in the publication); 0.0019 mM for 4-(4-fluoro-3-(((3-methylpyridin-2-yl)methyl)carbamoyl)phenyl)-N-(1H-indazol-5-yl)-6-methyl-2-oxo-1,2,3,4-tetrahydropyrimidine-5-carboxamide (at pH 7.0, temperature not specified in the publication); 0.0027 mM for 4-(3-((3,5-bis(trifluoromethyl)benzyl)carbamoyl)-4-fluorophenyl)-N-(1H-indazol-5-yl)-6-methyl-2-oxo-1,2,3,4-tetrahydropyrimidine-5-carboxamide (at pH 7.0, temperature not specified in the publication); 0.0043 mM for 4-(4-fluoro-3-(methylcarbamoyl)phenyl)-N-(1H-indazol-5-yl)-6-methyl-2-oxo-1,2,3,4-tetrahydropyrimidine-5-carboxamide (at pH 7.0, temperature not specified in the publication)
IC50: 0.0046 mM for 4-(3-((2,6-dimethylbenzyl)carbamoyl)-4-fluorophenyl)-N-(1H-indazol-5-yl)-N,6-dimethyl-2-oxo-1,2,3,4-tetrahydropyrimidine-5-carboxamide (at pH 7.0, temperature not specified in the publication); 0.0048 mM for 4-(4-fluoro-3-((2-(pyridin-4-yl)ethyl)carbamoyl)phenyl)-N-(1H-indazol-5-yl)-6-methyl-2-oxo-1,2,3,4-tetrahydropyrimidine-5-carboxamide (at pH 7.0, temperature not specified in the publication); 0.02 mM for 5-(5-((1H-indazol-5-yl)carbamoyl)-6-methyl-2-oxo-1,2,3,4-tetrahydropyrimidin-4-yl)-2-fluorobenzoic acid (at pH 7.0, temperature not specified in the publication); 0.025 mM for 4-(3-(2-((2,6-dimethylbenzyl)amino)-2-oxoethyl)-4-fluorophenyl)-N-(1H-indazol-5-yl)-6-methyl-2-oxo-1,2,3,4-tetrahydropyrimidine-5-carboxamide (at pH 7.0, temperature not specified in the publication); 0.1 mM for 4-(3-(2-((2,6-bis(trifluoromethyl)benzyl)amino)-2-oxoethyl)-4-fluorophenyl)-N-(1H-indazol-5-yl)-6-methyl-2-oxo-1,2,3,4-tetrahydropyrimidine-5-carboxamide (at pH 7.0, temperature not specified in the publication); 0.1 mM for N-(benzo[d][1,3]dioxol-5-yl)-4-(4-fluoro-3-((pyridin-2-ylmethyl)-carbamoyl)phenyl)-6-methyl-2-oxo-1,2,3,4-tetrahydropyrimidine-5-carboxamide (at pH 7.0, temperature not specified in the publication)
Crystal structure: in complex with inhibitors, hanging drop vapor diffusion method, using 50 mM MES pH 6.0, 0.8-1.2 M NaCl, and 8-16% (w/v) PEG 3350
Cloning: expressed in High Five cells
Purification: Ni-NTA column chromatography
Names used: G protein-coupled receptor kinase 2; GRK2